Fatty acid beta-oxidation in Pseudomonas fragi

Class: Lipid metabolism

Member: 3-ketoacyl-CoA thiolase, gene fadA, UniProt P28790, EC 2.3.1.16
  an acyl-CoA + acetyl-CoA = a 3-oxoacyl-CoA + CoA [RHEA:21564]
  Location: Cytoplasm
  Function: Catalyzes the final step of fatty acid oxidation in which acetyl-CoA is released and the CoA ester of a fatty acid two carbons shorter is formed.
  Evidence for the pathway: by sequence model
Member: Fatty acid oxidation complex subunit alpha, gene fadB, UniProt P28793, EC 4.2.1.17, 5.1.2.3, 5.3.3.8, 1.1.1.35
  a (3S)-3-hydroxyacyl-CoA + NAD(+) = a 3-oxoacyl-CoA + NADH + H(+) [RHEA:22432]
  a (3S)-3-hydroxyacyl-CoA = a (2E)-enoyl-CoA + H2O [RHEA:16105]
  a 4-saturated-(3S)-3-hydroxyacyl-CoA = a (3E)-enoyl-CoA + H2O [RHEA:20724]
  (3S)-3-hydroxybutanoyl-CoA = (3R)-3-hydroxybutanoyl-CoA [RHEA:21760]
  a (3Z)-enoyl-CoA = a 4-saturated (2E)-enoyl-CoA [RHEA:45900]
  a (3E)-enoyl-CoA = a 4-saturated (2E)-enoyl-CoA [RHEA:45228]
  Function: Involved in the aerobic and anaerobic degradation of long-chain fatty acids via beta-oxidation cycle. Catalyzes the formation of 3-oxoacyl-CoA from enoyl-CoA via L-3-hydroxyacyl-CoA. It can also use D-3-hydroxyacyl-CoA and cis-3-enoyl-CoA as substrate.
  Evidence for the pathway: by sequence model
